Curated chemical-gene interactions, Comparative Toxicogenomics Database
Organism: Mus musculus

The compound affects the reduction of protein:
- Akr7a5 (PMID 12604212)

Effects on cell and tissue processes:
- [Diquat affects gamma-aminobutyric acid metabolic process] which results in decreased abundance of the compound, in Kidney (PMID 36851058)

Compound: succinic semialdehyde (MeSH C009338)
